Tubocurarine
KEGG compound C07547

## Properties
  Formula: C37H41N2O6
  Exact mass: 609.2965
  Mol weight: 609.73

## Reactions
  (S)-N-Methylcoclaurine + (R)-N-Methylcoclaurine <=> Tubocurarine (R08458)

## Pathways
  Isoquinoline alkaloid biosynthesis (map00950)
  Biosynthesis of alkaloids derived from shikimate pathway (map01063)
  Nicotinic cholinergic receptor antagonists (map07221)

## Classification
  Phytochemical compounds > Alkaloids > Alkaloids derived from tyrosine > Isoquinoline alkaloids
  Natural toxins > Phytotoxins > Alkaloids > Isoquinoline alkaloids
  Anatomical Therapeutic Chemical (ATC) classification > M MUSCULO-SKELETAL SYSTEM > M03 MUSCLE RELAXANTS > M03A MUSCLE RELAXANTS, PERIPHERALLY ACTING AGENTS > M03AA Curare alkaloids > M03AA02 Tubocurarine
  Drug groups > Musculo-skeletal system agent > DG02029  Muscle relaxant > DG01696  Peripherally-acting muscle relaxant > DG03117  Nondepolarizing neuromuscular blocking agent > DG00767  Tubocurarine
  Drug groups > Musculo-skeletal system agent > DG01740  Curare alkaloid > DG00767  Tubocurarine

## Comment
  ATC code: M03AA02
  Drug group: DG00767

## Cross-references
  CAS: 57-95-4
  PubChem: 9750
  ChEBI: 9774
  KNApSAcK: C00001927
  PDB-CCD: TC9[PDBj]
  J-GLOBAL: J193.260H
